Cic (MGI:MGI:1918972)
GO-CAM causal activity model. Organism: Mus musculus.

Annotated activities:
- Cic has chromatin binding; input Etv1; occurs in lung [direct assay: PMID 22014525]
- Cic has chromatin binding; input Etv5; occurs in lung [direct assay: PMID 22014525]
- Cic has chromatin binding; input Etv4; occurs in lung [direct assay: PMID 22014525]
- Cic has chromatin binding; input Etv5 [direct assay: PMID 20628574]
- Cic has chromatin binding; input Ccnd1 [direct assay: PMID 20628574]
- Cic acts causally upstream of or within negative regulation of transcription by RNA polymerase II (occurs in lung) [genetic interaction: PMID 22014525]
- Cic acts causally upstream of or within negative regulation of transcription by RNA polymerase II [genetic interaction: PMID 20628574]
- Cic acts causally upstream of or within lung alveolus development [genetic interaction: PMID 22014525]
- Cic has protein binding; input Atxn1 [physical interaction: PMID 18337722]
- Cic has protein binding; input Atxn1; occurs in cerebellum [physical interaction: PMID 20628574]
- Cic has protein binding; input Atxn1l; occurs in cerebellum [physical interaction: PMID 20628574]
Other statements:
- Cic (part of protein-containing complex) [direct assay: PMID 18337722]